Transcription factor: LHCGR (luteinizing hormone/choriogonadotropin receptor)
Species: Homo sapiens
Database: OmniPath curated transcription factor targets

Targets, with the resources that list them (1):
- STAT1 (signal transducer and activator of transcription 1): KEGG
